Globo sphingolipid metabolism
Organism: Bos taurus. WikiPathways WP3278.
This pathway was inferred from Homo sapiens pathway WP1424 with a 88.0% conversion rate.
Classified as: sphingolipid metabolic pathway; classic metabolic pathway

Globosides are a type of sphingolipids where a ceramide is linked to at least two sugars, however not to sialic acid.

How the pathway is wired (the order is not curated; it follows the arrows of the diagram):
1. LacCer leads to Gb3
2. B3GALNT1 leads to Gb4
3. GALNT2 leads to Para-Forssman Antigen
4. B3GALT5 leads to SSEA-3
5. SSEA-3 leads to SSEA-4
6. ABO leads to Type IV A Antigen
7. ABO -- ABO
8. ABO leads to Type IV B Antigen

Also drawn, without a connecting line: A4GALT; GBGT1; FUT2; FUT1; ST3GAL1; SIAT4B; ST6GALNAC1; ST6GALNAC2; ST6GALNAC3; SIAT7B (ST6GALNAC4); ST6GALNAC5; ST6GAL2; ST8SIA1

Members (22): ST6GALNAC3, GBGT1, ST6GALNAC4, FUT1, ST6GALNAC5, FUT2, FUT9, A3GALT2, B3GALT5, ST6GALNAC2, ST6GAL2, A4GALT, ST8SIA1, ST6GALNAC6, SIAT4B, ST6GALNAC1, ST3GAL1, GALNT2, ABO, B3GALNT1, ST6GAL1, GCNT1

Compounds: Globo H (HMDB0004963), Gb4 (HMDB0004960), SSEA-3 (HMDB0004962), LacCer (HMDB0006750), SSEA-4, Gb3 (HMDB0004879)